heterogeneous nuclear ribonucleoprotein U
KEGG ortholog K12888
Symbol: HNRNPU

## Pathways
* Spliceosome (map03040)

## Diseases
* Early infantile epileptic encephalopathy (H00606)

## Functional classification
* KEGG Orthology (KO) > Brite Hierarchies > Protein families: genetic information processing > Spliceosome
* Spliceosome > Common components > Common spliceosomal components > hnRNP proteins

## Genes in model organisms
* Homo sapiens (human): HNRNPU
* Mus musculus (house mouse): Hnrnpu
* Rattus norvegicus (rat): Hnrnpu
* Danio rerio (zebrafish): hnrnpub, hnrnpua

## References
* Weidensdorfer D et al. Control of c-myc mRNA stability by IGF2BP1-associated cytoplasmic RNPs. RNA 15:104-15 (2009) PMID:19029303
